aaRSs bind mRNAs
Organism: Saccharomyces cerevisiae S288C
Type: Gene Ontology causal activity model
Gene products: ALA1, CDC60, CRS1, DED81, DPS1, FRS1, GLN4, GRS1, GUS1, HTS1, ILS1, KRS1, MES1, SES1, THS1, TYS1, VAS1, WRS1, YDR341C

Activities:
1. sequence-specific mRNA binding, enabled by DPS1 [direct assay: PMID 34039240]

2. sequence-specific mRNA binding, enabled by ILS1 [direct assay: PMID 34039240]

3. sequence-specific mRNA binding, enabled by GRS1 [direct assay: PMID 34039240]

4. sequence-specific mRNA binding, enabled by MES1 [direct assay: PMID 34039240]

5. sequence-specific mRNA binding, enabled by CRS1 [direct assay: PMID 34039240]

6. sequence-specific mRNA binding, enabled by CDC60 [direct assay: PMID 34039240]

7. sequence-specific mRNA binding, enabled by ALA1 [direct assay: PMID 34039240]

8. sequence-specific mRNA binding, enabled by THS1 [direct assay: PMID 34039240]

9. sequence-specific mRNA binding, enabled by WRS1 [direct assay: PMID 34039240]

10. sequence-specific mRNA binding, enabled by TYS1 [direct assay: PMID 34039240]

11. sequence-specific mRNA binding, enabled by DED81 [direct assay: PMID 34039240]

12. sequence-specific mRNA binding, enabled by GLN4 [direct assay: PMID 34039240]

13. sequence-specific mRNA binding, enabled by HTS1 [direct assay: PMID 34039240]

14. sequence-specific mRNA binding, enabled by YDR341C [direct assay: PMID 34039240]

15. sequence-specific mRNA binding, enabled by GUS1 [direct assay: PMID 34039240]

16. sequence-specific mRNA binding, enabled by KRS1 [direct assay: PMID 34039240]

17. sequence-specific mRNA binding, enabled by SES1 [direct assay: PMID 34039240]

18. sequence-specific mRNA binding, enabled by VAS1 [direct assay: PMID 34039240]

19. sequence-specific mRNA binding, enabled by FRS1 [direct assay: PMID 34039240]